MNXR136150: fatty-acid--CoA ligase (Iso-C16:1)

Reaction: diphosphate (MNXM11) + Iso-C16:1 CoA (MNXM18743) + AMP (MNXM728294) = ATP (MNXM3) + CoA (MNXM727276) + Fatty acid (Iso-C16:1) (MNXM8601)
Not balanced or not checked.
Compounds:
- diphosphate (MNXM11; chebi:33019), HO7P2, charge -3, SMILES [H]OP(=O)([O-])OP(=O)([O-])[O-]
- Iso-C16:1 CoA (MNXM18743; seedM:cpd15600)
- AMP (MNXM728294; chebi:456215), C10H12N5O7P, charge -2, SMILES NC1=NC=NC2=C1N=CN2[C@@H]1O[C@H](COP(=O)([O-])[O-])[C@@H](O)[C@H]1O
- ATP (MNXM3; chebi:30616), C10H12N5O13P3, charge -4, SMILES NC1=NC=NC2=C1N=CN2[C@@H]1O[C@H](COP(=O)([O-])OP(=O)([O-])OP(=O)([O-])[O-])[C@@H](O)[C@H]1O
- CoA (MNXM727276; chebi:57287), C21H32N7O16P3S, charge -4, SMILES CC(C)(COP(=O)([O-])OP(=O)([O-])OC[C@H]1O[C@@H](N2C=NC3=C2N=CN=C3N)[C@H](O)[C@@H]1OP(=O)([O-])[O-])[C@@H](O)C(=O)NCCC(=O)NCCS
- Fatty acid (Iso-C16:1) (MNXM8601; biggM:fa5)
EC numbers: 6.2.1.3 (long-chain-fatty-acid--CoA ligase)

The same reaction in each source database:
- ModelSEED rxn10019 (fatty-acid--CoA ligase (Iso-C16:1); FACOAL161(ISO)): ATP + CoA + Fatty acid (Iso-C16:1) = PPi + AMP + H+ + Iso-C16:1 CoA
